epsilon-(gamma-glutamyl)-lysine
Homo sapiens, Comparative Toxicogenomics Database, MeSH C001299

Effects on cell and tissue processes:
- [sodium arsenite affects amino acid metabolic process] which results in increased abundance of epsilon-(gamma-glutamyl)-lysine, in Hep G2 Cells (PMID 38734222)
